A compound

[Properties]
Formula: C10H11NO3
Exact mass: 193.0739
Mol weight: 193.1992

This compound is (3-Arylcarbonyl)-alanine.
KEGG compound C03450

[Cross-references]
PubChem: 6271
ChEBI: 182498
NIKKAJI: J2.742.593C
